SynGO synapse annotation of Ncan
Organism: Rattus norvegicus
Type: Gene Ontology causal activity model
Rationale: A total of 296 proteins were identified in a PSD preparation from forebrain or cerebellum by LC-MS/MS. Among these neurocan (CSPG3) was identified. As neurocan is generally described as extracellular matrix components we consider the protein as part of the perisynaptic or synaptic extracellular matrix. 13/10/2017 Pim - Since this data concerns High Throughput Data SynGO does not allow inference to a more specific term.. Experimental description: "PSD fractions were prepared from rat forebrains and cerebellum ...", p. 1159
Gene products: Ncan

Annotated activities:
1. activity of Ncan [PMID 16507876]
   occurs in: synapse (part of forebrain) [PMID 16507876]
2. activity of Ncan [PMID 16507876]
   occurs in: synapse (part of cerebellum) [PMID 16507876]